MNXR190308: ammonia monooxygenase

Reaction: AH2 + NH4(+) + O2 = A + hydroxylamine + H2O
Not balanced or not checked.
Compounds:
- AH2 (MNXM1102421; seedM:cpd11610)
- NH4(+) (MNXM729302; chebi:28938), H4N, charge 1, SMILES [H][N+]([H])([H])[H]
- O2 (MNXM735438; chebi:15379), O2, charge 0, SMILES O=O
- A (MNXM35; chebi:13193), H4*, charge 0, SMILES [H][*]([H])([H])[H]
- hydroxylamine (MNXM730229; chebi:15429), H3NO, charge 0, SMILES [H]ON([H])[H]
- H2O (WATER; mnx:WATER), H2O, charge 0, SMILES [H]O[H]
EC numbers: 1.14.99.39 (ammonia monooxygenase)

The same reaction in each source database:
- ModelSEED rxn16361 (ammonia monooxygenase; R09519): O2 + NH3 + AH2 = H2O + Hydroxylamine + A
